Subunit: TIGIT
Organism: Homo sapiens

Complexes listed under this subunit:
- PVR x2, TIGIT x2 [PDB; PDB:3udw]
- TIGIT x2, NECTIN2 x2 [PDB; PDB:5v52]
- TIGIT x2 [PDB; PDB:8jen, PDB:8szy, PDB:7vyt, PDB:8vte, PDB:8jel, PDB:3q0h, PDB:8jeo, PDB:3rq3]